Protein lipoylation via endogenous pathway in Burkholderia pseudomallei (strain 1106a)

Class: Protein modification

Sub-pathway: protein N(6)-(lipoyl)lysine from octanoyl-[acyl-carrier-protein]
Step 1 of 2: Octanoyltransferase, gene lipB (BURPS1106A_0463), UniProt A3NQX5, EC 2.3.1.181
  octanoyl-[ACP] + L-lysyl-[protein] = N(6)-octanoyl-L-lysyl-[protein] + holo-[ACP] + H(+) [RHEA:17665]
  Location: Cytoplasm
  Evidence for the pathway: by sequence model
Step 2 of 2: Lipoyl synthase, gene lipA (BURPS1106A_0464), UniProt A3NQX6, EC 2.8.1.8
  [[Fe-S] cluster scaffold protein carrying a second [4Fe-4S](2+) cluster] + N(6)-octanoyl-L-lysyl-[protein] + 2 oxidized [2Fe-2S]-[ferredoxin] + 2 S-adenosyl-L-methionine + 4 H(+) = [[Fe-S] cluster scaffold protein] + N(6)-[(R)-dihydrolipoyl]-L-lysyl-[protein] + 4 Fe(3+) + 2 hydrogen sulfide + 2 5'-deoxyadenosine + 2 L-methionine + 2 reduced [2Fe-2S]-[ferredoxin] [RHEA:16585]
  Cofactors: [4Fe-4S] cluster
  Location: Cytoplasm
  Function: Catalyzes the radical-mediated insertion of two sulfur atoms into the C-6 and C-8 positions of the octanoyl moiety bound to the lipoyl domains of lipoate-dependent enzymes, thereby converting the octanoylated domains into lipoylated derivatives.
  Evidence for the pathway: by sequence model
